Organism: Homo sapiens

Complexes listed under this subunit:
1. [this subunit] x6 [PDB; PDB:4rqf, PDB:3vbb, PDB:4rqe]

Subunit: SARS1